ALOX15, arachidonate 15-lipoxygenase (Homo sapiens)

Lipid-related gene in the LIPID MAPS Proteome Database (LMP000504). Gene ID 246. UniProt P16050.

Synonyms: 12-LOX; 15-LOX-1; 15LOX-1
Map Location: 17p13.3
EC Number: 1.13.11.33
Catalytic Activity: Arachidonate + O(2) = (5Z,8Z,10E,14Z)-(12S)- 12-hydroperoxyicosa-5,8,10,14-tetraenoate.
Catalytic Activity: Arachidonate + O(2) = (5Z,8Z,11Z,13E)-(15S)- 15-hydroperoxyicosa-5,8,11,13-tetraenoate.
Cofactor: Name=Fe cation; Xref=ChEBI
Disease: Note=Disease susceptibility may be associated with variations affecting the gene represented in this entry. Met at position 560 may confer interindividual susceptibility to coronary artery disease (CAD) (PubMed:17959182).
Enzyme Regulation: Activity is increased by binding phosphatidylinositol phosphates, especially phosphatidylinositol 3,4-bisphosphate and phosphatidylinositol 4,5-bisphosphate.
Function: Non-heme iron-containing dioxygenase that catalyzes the stereo-specific peroxidation of free and esterified polyunsaturated fatty acids generating a spectrum of bioactive lipid mediators. Converts arachidonic acid into 12- hydroperoxyeicosatetraenoic acid/12-HPETE and 15- hydroperoxyeicosatetraenoic acid/15-HPETE. Also converts linoleic acid to 13-hydroperoxyoctadecadienoic acid. May also act on (12S)- hydroperoxyeicosatetraenoic acid/(12S)-HPETE to produce hepoxilin A3. Probably plays an important role in the immune and inflammatory responses. Through the oxygenation of membrane-bound phosphatidylethanolamine in macrophages may favor clearance of apoptotic cells during inflammation by resident macrophages and prevent an autoimmune response associated with the clearance of apoptotic cells by inflammatory monocytes. In parallel, may regulate actin polymerization which is crucial for several biological processes, including macrophage function. May also regulate macrophage function through regulation of the peroxisome proliferator activated receptor signaling pathway. Finally, it is also involved in the cellular response to IL13/interleukin-13. In addition to its role in the immune and inflammatory responses, may play a role in epithelial wound healing in the cornea maybe through production of lipoxin A4. May also play a role in endoplasmic reticulum stress response and the regulation of bone mass.
Induction: Up-regulated by UV-irradiation.
Pathway: Lipid metabolism; hydroperoxy eicosatetraenoic acid biosynthesis.
Similarity: Belongs to the lipoxygenase family.
Similarity: Contains 1 PLAT domain. {ECO
Similarity: Contains 1 lipoxygenase domain. {ECO
Subcellular Location: Cytoplasm, cytosol. Cell membrane; Peripheral membrane protein. Lipid droplet. Note=Predominantly cytosolic; becomes enriched at membranes upon calcium binding. Translocates from the cytosol to the plasma membrane when stimulated by IL13/interleukin-13 and in macrophages binding apoptotic cells.
Subunit: Interacts with PEBP1; in response to IL13/interleukin-13, prevents the interaction of PEBP1 with RAF1 to activate the ERK signaling cascade.
Tissue Specificity: Detected in monocytes and eosinophils (at protein level). Expressed in airway epithelial cells.
KEGG pathways: Serotonergic synapse
Reactome pathways: Synthesis of 12-eicosatetraenoic acid derivatives; Synthesis of 15-eicosatetraenoic acid derivatives
GO function: arachidonate 12-lipoxygenase activity (IDA); arachidonate 15-lipoxygenase activity (IDA); eoxin A4 synthase activity (TAS); iron ion binding (ISS); phosphatidylinositol-4,5-bisphosphate binding (IDA)
GO process: apoptotic cell clearance (ISS); arachidonic acid metabolic process (IDA); bone mineralization (ISS); cellular response to calcium ion (IDA); cellular response to interleukin-13 (IMP); hepoxilin biosynthetic process (ISS); inflammatory response (TAS); leukotriene metabolic process (TAS); lipoxin A4 biosynthetic process (ISS); lipoxygenase pathway (IDA); negative regulation of adaptive immune response (ISS); ossification (ISS); phosphatidylethanolamine biosynthetic process (ISS); positive regulation of ERK1 and ERK2 cascade (IMP); positive regulation of actin filament polymerization (ISS); positive regulation of cell-substrate adhesion (IDA); regulation of engulfment of apoptotic cell (ISS); regulation of peroxisome proliferator activated receptor signaling pathway (ISS); response to endoplasmic reticulum stress (ISS); small molecule metabolic process (TAS); wound healing (ISS)
GO component: cytosol (IDA); extrinsic component of cytoplasmic side of plasma membrane (IDA); lipid particle (IDA); membrane (IDA); plasma membrane (ISS)
Domains: Lipase/lipooxygenase, PLAT/LH2; Lipoxygenase; Lipoxygenase, C-terminal; Lipoxygenase, conserved site; Lipoxygenase, iron binding site; Lipoxygenase, mammalian; PLAT/LH2 domain